Pathway: L-threonine degradation via oxydo-reductase pathway
Organism: Salmonella choleraesuis (strain SC-B67)

Class: Amino-acid degradation

Sub-pathway: glycine from L-threonine
Step 1 of 2: L-threonine 3-dehydrogenase, gene tdh (SCH_3631), UniProt Q57IC5, EC 1.1.1.103
  L-threonine + NAD(+) = (2S)-2-amino-3-oxobutanoate + NADH + H(+) [RHEA:13161]
  Cofactors: Zn(2+)
  Location: Cytoplasm
  Evidence for the pathway: by sequence model
